Organism: Streptococcus mutans serotype c (strain ATCC 700610 / UA159)

Sub-pathway: L-leucine from 3-methyl-2-oxobutanoate
Step 2 of 4: 3-isopropylmalate dehydratase large subunit, gene leuC (SMU_1382), UniProt Q8DTG4, EC 4.2.1.33
  (2R,3S)-3-isopropylmalate = (2S)-2-isopropylmalate [RHEA:32287]
  Cofactors: [4Fe-4S] cluster
  Function: Catalyzes the isomerization between 2-isopropylmalate and 3-isopropylmalate, via the formation of 2-isopropylmaleate.
  Evidence for the pathway: by sequence model
Step 2 of 4: 3-isopropylmalate dehydratase small subunit, gene leuD (SMU_1381), UniProt Q8DTG5, EC 4.2.1.33
  (2R,3S)-3-isopropylmalate = (2S)-2-isopropylmalate [RHEA:32287]
  Function: Catalyzes the isomerization between 2-isopropylmalate and 3-isopropylmalate, via the formation of 2-isopropylmaleate.
  Evidence for the pathway: by sequence model
Step 3 of 4: 3-isopropylmalate dehydrogenase, gene leuB (SMU_1383), UniProt Q8DTG3, EC 1.1.1.85
  (2R,3S)-3-isopropylmalate + NAD(+) = 4-methyl-2-oxopentanoate + CO2 + NADH [RHEA:32271]
  Cofactors: Mg(2+), Mn(2+)
  Location: Cytoplasm
  Function: Catalyzes the oxidation of 3-carboxy-2-hydroxy-4-methylpentanoate (3-isopropylmalate) to 3-carboxy-4-methyl-2-oxopentanoate. The product decarboxylates to 4-methyl-2 oxopentanoate.
  Evidence for the pathway: by sequence model

Pathway: L-leucine biosynthesis (amino-acid biosynthesis) in Streptococcus mutans serotype c (strain ATCC 700610 / UA159).
